Organism: Homo sapiens
Source: iPTMnet

Substrates (phosphorylation sites) (4):
- WWTR1 (WW domain containing transcription regulator 1): S89 (neXtProt); S89 (SIGNOR); PMID 20412773, 21808241, 22658639
- INCENP (inner centromere protein): S894 (RLIMS-P); PMID 27512725
- PPP1R12A (protein phosphatase 1 regulatory subunit 12A): S445 (neXtProt); PMID 22641346
- YAP1 (Yes1 associated transcriptional regulator): S127 (neXtProt); S127 (SIGNOR); S397 (SIGNOR); S109 (UniProt); S127 (UniProt); S164 (UniProt); S397 (UniProt); S61 (UniProt); PMID 18158288, 18369314, 18640976, 22658639, 20048001, 17974916

Enzyme: LATS1 (large tumor suppressor kinase 1)
